Organism: Homo sapiens
Source: CORUM
Cell line: HEK293 cells grown in suspension
Purification: tandem affinity purification
Reference: PMID 23232451

Subunits (8):
- CNOT1 (CCR4-NOT transcription complex subunit 1): CCR4-NOT transcription complex subunit 1
- CNOT10 (CCR4-NOT transcription complex subunit 10): CCR4-NOT transcription complex subunit 10
- CNOT11 (CCR4-NOT transcription complex subunit 11): CCR4-NOT transcription complex subunit 11
- CNOT2 (CCR4-NOT transcription complex subunit 2): CCR4-NOT transcription complex subunit 2
- CNOT3 (CCR4-NOT transcription complex subunit 3): CCR4-NOT transcription complex subunit 3
- CNOT6 (CCR4-NOT transcription complex subunit 6): CCR4-NOT transcription complex subunit 6
- CNOT7 (CCR4-NOT transcription complex subunit 7): CCR4-NOT transcription complex subunit 7
- CNOT9 (CCR4-NOT transcription complex subunit 9): CCR4-NOT transcription complex subunit 9

Complex: CCR4-NOT complex
In eukaryotes, degradation of functional mRNAs is most often initiated by progressive shortening of their poly(A) tails. This step is predominantly regulated by the CCR4-NOT complex. The additional subunit TAB182 was predominantly found in HEK293-derived adherent cells and not when the cells were grown in suspension. This indicates that TAB182 is not a stable subunit of the CCR4-NOT complex but rather interacts with it in particular conditions.
Functions: nuclear-transcribed mRNA poly(A) tail shortening; nuclear-transcribed mRNA catabolic process; RNA binding; regulation of DNA-templated transcription; CCR4-NOT complex
